Pathway: glycerophospholipid metabolism
Organism: Escherichia coli (strain ATCC 8739 / DSM 1576 / NBRC 3972 / NCIMB 8545 / WDCM 00012 / Crooks)

Class: Membrane lipid metabolism

Member: Glycerol-3-phosphate dehydrogenase [NAD(P)+], gene gpsA (EcolC_0100), UniProt B1IZI2, EC 1.1.1.94
  dihydroxyacetone phosphate + NADH + H(+) => sn-glycerol 3-phosphate + NAD(+) [RHEA:11092]
  dihydroxyacetone phosphate + NADPH + H(+) => sn-glycerol 3-phosphate + NADP(+) [RHEA:11096]
  Location: Cytoplasm
  Function: Catalyzes the reduction of the glycolytic intermediate dihydroxyacetone phosphate (DHAP) to sn-glycerol 3-phosphate (G3P), the key precursor for phospholipid synthesis.
  Evidence for the pathway: by sequence model
